Reaction catalysed:
- alpha-D-ribose 1-phosphate + ADP = alpha-D-ribose 1,5-bisphosphate + AMP + H(+)
Rhea reactions: alpha-D-ribose 1-phosphate + ADP = alpha-D-ribose 1,5-bisphosphate + AMP + H(+) (RHEA:49416)
Cofactors recorded on its proteins: Mg(2+) (1), Ca(2+) (1)

Swiss-Prot proteins (1 in 1 organisms):
- Thermococcus kodakarensis (strain ATCC BAA-918 / JCM 12380 / KOD1) (Pyrococcus kodakaraensis (strain KOD1)): TK2029 (Q5JDG9)

This is EC 2.7.1.212, alpha-D-ribose-1-phosphate 5-kinase (ADP).
Class: Transferases (EC 2.-.-.-) > Transferring phosphorus-containing groups (EC 2.7.-.-) > Phosphotransferases with an alcohol group as acceptor (EC 2.7.1.-)
Comments:
- The enzyme, characterized from the archaeon Thermococcus kodakarensis, participates in an archaeal pathway for nucleoside degradation.
